A KEGG ortholog group

[Pathways]
* Neuroactive ligand-receptor interaction (map04080)

[Functional classification]
* KEGG Orthology (KO) > Brite Hierarchies > Protein families: signaling and cellular processes > G protein-coupled receptors
* G protein-coupled receptors > Secretin receptor family > Calcium-regulating peptide > Parathyroid hormone

Name of this ortholog: parathyroid hormone receptor 2
KEGG ortholog K04586
Symbol: PTHR2

[Genes in model organisms]
* Homo sapiens (human): PTH2R
* Mus musculus (house mouse): Pth2r
* Rattus norvegicus (rat): Pth2r
* Danio rerio (zebrafish): pth2ra, pth2rb

[Cross-references]
* GO: 0004991

[References]
* Usdin TB et al. Identification and functional expression of a receptor selectively recognizing parathyroid hormone, the PTH2 receptor. J Biol Chem 270:15455-8 (1995) PMID:7797535
